gsk3ab (ZFIN:ZDB-GENE-990714-3)
Organism: Danio rerio
Type: Gene Ontology causal activity model

Annotated activities:
- gsk3ab acts causally upstream of or within dorsal/ventral pattern formation [genetic interaction: PMID 10704853]
- gsk3ab acts causally upstream of or within cardiac muscle cell development [mutant phenotype: PMID 17683539]
- gsk3ab acts causally upstream of or within heart looping [mutant phenotype: PMID 17683539]